Curated chemical-gene interactions, Comparative Toxicogenomics Database
Organism: Bos taurus

The compound binds to protein:
- HRH1 (PMID 15159029)

Interactions in context:
- Cimetidine inhibits the reaction [the compound binds to HRH1 protein] (PMID 15159029, 6869119)
- Promethazine inhibits the reaction [the compound binds to HRH1 protein] (PMID 15159029, 6869119)
- Triprolidine inhibits the reaction [the compound binds to HRH1 protein] (PMID 15159029, 6869119)

Compound: Pyrilamine (MeSH D011738)
